Reaction: L-isoleucine [side 1] + L-serine [side 2] = L-isoleucine [side 2] + L-serine [side 1]
Mass and charge balanced. Transport between compartments.
Compounds:
- L-isoleucine (MNXM728337; chebi:58045), C6H13NO2, charge 0, SMILES CC[C@H](C)[C@H]([NH3+])C(=O)[O-]
- L-serine (MNXM737787; chebi:33384), C3H7NO3, charge 0, SMILES [NH3+][C@@H](CO)C(=O)[O-]

The same reaction in each source database:
- BiGG: L-Serine [cytosol] + L-Isoleucine [extracellular] = L-Isoleucine [cytosol] + L-Serine [extracellular]
- VMH: L-serine [extracellular] + L-isoleucine [cytosol] => L-serine [cytosol] + L-isoleucine [extracellular]

Names: Amino Acid-Polyamine-Organocation (APC)
EC numbers: 2.A.3.8.1
Source identifiers: BiGG r1596, VMH r1596
MetaNetX MNXR105550
